Tsga10 (MGI:MGI:2685063)
GO-CAM causal activity model. Organism: Mus musculus.

Annotated activities:
- Tsga10 acts causally upstream of or within cell projection assembly [PMID 14585816]
- Tsga10 has structural molecule activity [PMID 14585816]
Other statements:
- Tsga10 (located in cytoplasm) [PMID 14585816]
- Tsga10 (located in motile cilium (part of sperm)) [PMID 16643851]
- Tsga10 (located in motile cilium) [PMID 14585816]
- Tsga10 (located in neuron projection (part of neural crest derived neuron; part of neural tube)) [PMID 16643851]
- Tsga10 (located in sperm fibrous sheath) [PMID 14585816]
- Tsga10 (located in sperm principal piece) [PMID 14585816]